Causal activity model. Organism: Homo sapiens.

1. protein guanylyltransferase activity, enabled by TSLIG1 [PMID 38493148]
   input: RTCB [PMID 38493148]
   occurs in: cytoplasm [PMID 21311021]
   part of: tRNA exon ligation [PMID 24870230]
   directly positively regulates (+) step 3 (RTCB RNA ligase (GTP) activity) [PMID 38493148]

2. molecular sensor activity, enabled by PYROXD1 [PMID 40069351]
   occurs in: nucleus [PMID 40069351]
   part of: tRNA exon ligation [PMID 40069351]
   small-molecule activator (+): dioxygen
   directly negatively regulates (-) step 3 (RTCB RNA ligase (GTP) activity) [PMID 40069351]

3. RNA ligase (GTP) activity, enabled by RTCB [PMID 21311021]
   occurs in: nucleus [PMID 24608264]
   part of: tRNA exon ligation [PMID 21311021]

Gene products: PYROXD1, RTCB, TSLIG1

Model: Regulation of the tRNA-splicing ligase (Human)
QC done